Caption: Overview of the catalytic cycles of 4-hydroxyphenylpyruvate dioxygenase (HPPD) and 4-hydroxymandelate synthase (HMAS), divided by the first half-reaction (decarboxylation, black arrows) that produces 4-hydroxyphenyl acetate (4-HPA) from 4-hydrophenylpyruvate (4-HPP) in both cases and the subsequent distinct half-reactions including hydrogen atom transfer (HAT, blue arrows in upper HMAS pathway) and oxygenation/migration (green arrows in lower HPPD pathway). The products are (S)-4-hydroxymandelic acid (S-HMA, HMAS reaction) and homogentisate (HG, HPPD reaction). Adapted from Shah et al. and Islam et al. [2, 3]
Paper: A bioinorganic view on the potential chemical space of hydroxyphenylpyruvate dioxygenase-like (HPDL) enzymes. Niko S. W. Lindlar, et al. J Biol Inorg Chem. 2026 Mar 10;31(1-2). PMC13111500, S1
Pathway figure: Bioinorganic view on the potential chemical space of hydroxyphenylpyruvate dioxygenase-like (HPDL) enzymes
